Clp: biotransformation pathway (enviPath, community package)

Transformation steps:
1. COC(=O)C(C1=C(C=CC=C1)Cl)N2CCC3=C(C=CS3)C2 => Methanol (CO)
2. COC(=O)C(C1=C(C=CC=C1)Cl)N2CCC3=C(C=CS3)C2 => C1=CC(=C(C=C1)Cl)C(C(=O)[O-])N2CCC3=C(C=CS3)C2
3. COC(=O)C(C1=C(C=CC=C1)Cl)N2CCC3=C(C=CS3)C2 => COC(=O)C(C1=C(C=CC=C1)Cl)N2CCC3=C(C=CS3=O)C2
4. Methanol (CO) => Formaldehyde (C=O)
5. C1=CC(=C(C=C1)Cl)C(C(=O)[O-])N2CCC3=C(C=CS3)C2 => C1=CC(=C(C=C1)Cl)CN2CCC3=C(C=CS3)C2
6. C1=CC(=C(C=C1)Cl)C(C(=O)[O-])N2CCC3=C(C=CS3)C2 => C1=CC(=C(C=C1)Cl)C(C(=O)[O-])N2CCC3=C(C=CS3=O)C2
7. COC(=O)C(C1=C(C=CC=C1)Cl)N2CCC3=C(C=CS3=O)C2 => COC(=O)C(=O)C1=C(C=CC=C1)Cl
8. COC(=O)C(C1=C(C=CC=C1)Cl)N2CCC3=C(C=CS3=O)C2 => C1=CC(=C(C=C1)Cl)C(C(=O)[O-])N2CCC3=C(C=CS3=O)C2
9. COC(=O)C(C1=C(C=CC=C1)Cl)N2CCC3=C(C=CS3=O)C2 => COC(=O)C(C1=C(C=CC=C1)Cl)NCC2=C(CC=O)S(=O)C=C2
10. COC(=O)C(C1=C(C=CC=C1)Cl)N2CCC3=C(C=CS3=O)C2 => COC(=O)C(C1=C(C=CC=C1)Cl)NCCC2=C(C=CS2=O)C=O
11. C1=CC(=C(C=C1)Cl)CN2CCC3=C(C=CS3)C2 => 2-Chlorobenzaldehyde (C1=CC(=C(C=C1)Cl)C=O)
12. C1=CC(=C(C=C1)Cl)CN2CCC3=C(C=CS3)C2 => C1=CC(=C(C=C1)Cl)CNCC2=C(CC=O)SC=C2
13. C1=CC(=C(C=C1)Cl)CN2CCC3=C(C=CS3)C2 => C1=CC(=C(C=C1)Cl)CN2CC3=C(C(C2)O)SC=C3
14. C1=CC(=C(C=C1)Cl)CN2CCC3=C(C=CS3)C2 => C1=CC(=C(C=C1)Cl)CN2CCC3=C(C=CS3=O)C2
15. C1=CC(=C(C=C1)Cl)CN2CCC3=C(C=CS3)C2 => C1CNCC2=C1SC=C2
16. C1=CC(=C(C=C1)Cl)CN2CCC3=C(C=CS3)C2 => C1=CC(=C(C=C1)Cl)CNCCC2=C(C=CS2)C=O
17. C1=CC(=C(C=C1)Cl)C(C(=O)[O-])N2CCC3=C(C=CS3=O)C2 => C1=CC(=C(C=C1)Cl)C(=O)C(=O)[O-]
18. C1=CC(=C(C=C1)Cl)C(C(=O)[O-])N2CCC3=C(C=CS3=O)C2 => C1=CC(=C(C=C1)Cl)C(C(=O)[O-])NCC2=C(CC=O)S(=O)C=C2
19. COC(=O)C(C1=C(C=CC=C1)Cl)NCC2=C(CC=O)S(=O)C=C2 => COC(=O)C(C1=C(C=CC=C1)Cl)NCC2=C(CC(=O)[O-])S(=O)C=C2
20. COC(=O)C(C1=C(C=CC=C1)Cl)NCCC2=C(C=CS2=O)C=O => C1=CC(=C(C=C1)Cl)C(C(=O)[O-])NCCC2=C(C=CS2=O)C=O
21. COC(=O)C(C1=C(C=CC=C1)Cl)NCCC2=C(C=CS2=O)C=O => COC(=O)C(C1=C(C=CC=C1)Cl)NCCC2=C(C=CS2=O)C(=O)[O-]
22. 2-Chlorobenzaldehyde (C1=CC(=C(C=C1)Cl)C=O) => 2-Chlorobenzoate (C1=CC(=C(C=C1)Cl)C(=O)[O-])
23. C1=CC(=C(C=C1)Cl)CNCC2=C(CC=O)SC=C2 => C1=CC(=C(C=C1)Cl)CNCC2=C(CC(=O)[O-])SC=C2
24. C1=CC(=C(C=C1)Cl)CN2CC3=C(C(C2)O)SC=C3 => C1=CC(=C(C=C1)Cl)CNCC2=C(C(C=O)O)SC=C2
25. C1=CC(=C(C=C1)Cl)CN2CC3=C(C(C2)O)SC=C3 => C1=CC(=C(C=C1)Cl)CNCC(C2=C(C=CS2)C=O)O
26. C1=CC(=C(C=C1)Cl)CN2CC3=C(C(C2)O)SC=C3 => C1=CC(=C(C=C1)Cl)CN2CC3=C(C(=O)C2)SC=C3
27. C1=CC(=C(C=C1)Cl)CN2CC3=C(C(C2)O)SC=C3 => C1=CC(=C(C=C1)Cl)CN2CC3=C(C(C2)O)S(=O)C=C3
28. C1=CC(=C(C=C1)Cl)CN2CCC3=C(C=CS3=O)C2 => C1=CC(=C(C=C1)Cl)CNCCC2=C(C=CS2=O)C=O
29. C1=CC(=C(C=C1)Cl)CN2CCC3=C(C=CS3=O)C2 => C1CNCC2=C1S(=O)C=C2
30. C1=CC(=C(C=C1)Cl)CN2CCC3=C(C=CS3=O)C2 => C1=CC(=C(C=C1)Cl)CNCC2=C(CC=O)S(=O)C=C2
31. C1CNCC2=C1SC=C2 => C1CNCC2=C1S(=O)C=C2
32. C1CNCC2=C1SC=C2 => C(C=O)C1=C(C=CS1)CN
33. C1CNCC2=C1SC=C2 => C(CN)C1=C(C=CS1)C=O
34. C1CNCC2=C1SC=C2 => C1=CSC2=C1CNCC2O
35. C1=CC(=C(C=C1)Cl)CNCCC2=C(C=CS2)C=O => C1=CC(=C(C=C1)Cl)CNCCC2=C(C=CS2)C(=O)[O-]
36. 2-Chlorobenzoate (C1=CC(=C(C=C1)Cl)C(=O)[O-]) => Catechol (C1=CC(=C(C=C1)O)O)
37. 2-Chlorobenzoate (C1=CC(=C(C=C1)Cl)C(=O)[O-]) => Benzoate (C1=CC=C(C=C1)C(=O)[O-])
38. C1=CC(=C(C=C1)Cl)CN2CC3=C(C(=O)C2)SC=C3 => C1=CC(=C(C=C1)Cl)CNCC2=C(C(=O)C=O)SC=C2
39. C1=CC(=C(C=C1)Cl)CN2CC3=C(C(=O)C2)SC=C3 => C1=CSC2=C1CNCC2=O
40. C1=CC(=C(C=C1)Cl)CN2CC3=C(C(=O)C2)SC=C3 => C1=CC(=C(C=C1)Cl)CNCC(=O)C2=C(C=CS2)C=O
41. C1=CC(=C(C=C1)Cl)CNCCC2=C(C=CS2=O)C=O => C1=CC(=C(C=C1)Cl)CN
42. C1=CC(=C(C=C1)Cl)CNCCC2=C(C=CS2=O)C=O => C(C=O)C1=C(C=CS1=O)C=O
43. C1=CC(=C(C=C1)Cl)CNCCC2=C(C=CS2=O)C=O => C(CN)C1=C(C=CS1=O)C=O
44. C1=CC(=C(C=C1)Cl)CNCCC2=C(C=CS2=O)C=O => C1=CC(=C(C=C1)Cl)CNCCC2=C(C=CS2=O)C(=O)[O-]
45. C1=CC(=C(C=C1)Cl)CNCC2=C(CC=O)S(=O)C=C2 => C(C=O)C1=C(C=CS1=O)CN
46. C1=CC(=C(C=C1)Cl)CNCC2=C(CC=O)S(=O)C=C2 => C1=CC(=C(C=C1)Cl)CNCC2=C(CC(=O)[O-])S(=O)C=C2
47. C1=CC(=C(C=C1)Cl)CNCC2=C(CC=O)S(=O)C=C2 => C1=CC(=C(C=C1)Cl)CN
48. C1=CC(=C(C=C1)Cl)CNCC2=C(CC=O)S(=O)C=C2 => C(C=O)C1=C(C=CS1=O)C=O
49. C(CN)C1=C(C=CS1)C=O => C(C=O)C1=C(C=CS1)C=O
50. C(CN)C1=C(C=CS1=O)C=O => N
51. C1=CC(=C(C=C1)Cl)CNCCC2=C(C=CS2=O)C(=O)[O-] => C(C=O)C1=C(C=CS1=O)C(=O)[O-]
52. C1=CC(=C(C=C1)Cl)CNCCC2=C(C=CS2=O)C(=O)[O-] => C(CN)C1=C(C=CS1=O)C(=O)[O-]
53. C1=CC(=C(C=C1)Cl)CNCC2=C(CC(=O)[O-])S(=O)C=C2 => C1=CS(=O)C(=C1CN)CC(=O)[O-]
54. C1=CC(=C(C=C1)Cl)CNCC2=C(CC(=O)[O-])S(=O)C=C2 => C1=CS(=O)C(=C1C=O)CC(=O)[O-]